Pathway: chlorophyll biosynthesis
Organism: Gossypium hirsutum (Upland cotton) (Gossypium mexicanum)

Class: Porphyrin-containing compound metabolism

Member: Magnesium-protoporphyrin IX monomethyl ester [oxidative] cyclase, chloroplastic, gene CRD1, UniProt Q6SJV8, EC 1.14.13.81
  Mg-protoporphyrin IX 13-monomethyl ester + 3 NADPH + 3 O2 + 2 H(+) = 3,8-divinyl protochlorophyllide a + 3 NADP(+) + 5 H2O [RHEA:33235]
  Cofactors: Fe cation
  Location: Plastid, chloroplast
  Function: Catalyzes the formation of the isocyclic ring in chlorophyll biosynthesis. Mediates the cyclase reaction, which results in the formation of divinylprotochlorophyllide (Pchlide) characteristic of all chlorophylls from magnesium-protoporphyrin IX 13-monomethyl ester (MgPMME) (By similarity).
